MNXR190096: 4 hydroxybenzoate formation

Reaction: 4-hydroxybenzoyl-CoA (MNXM1104715) + H2O (WATER) = 4-hydroxybenzoate (MNXM164) + H(+) (MNXM1) + CoA (MNXM727276)
Mass and charge balanced.
Compounds:
- 4-hydroxybenzoyl-CoA (MNXM1104715; chebi:57356), C28H36N7O18P3S, charge -4, SMILES CC(C)(COP(=O)([O-])OP(=O)([O-])OC[C@H]1O[C@@H](N2C=NC3=C2N=CN=C3N)[C@H](O)[C@@H]1OP(=O)([O-])[O-])[C@@H](O)C(=O)NCCC(=O)NCCSC(=O)C1=CC=C(O)C=C1
- H2O (WATER; mnx:WATER), H2O, charge 0, SMILES [H]O[H]
- 4-hydroxybenzoate (MNXM164; chebi:17879), C7H5O3, charge -1, SMILES O=C([O-])C1=CC=C(O)C=C1
- H(+) (MNXM1; mnx:PROTON), H, charge 1, SMILES [H+]
- CoA (MNXM727276; chebi:57287), C21H32N7O16P3S, charge -4, SMILES CC(C)(COP(=O)([O-])OP(=O)([O-])OC[C@H]1O[C@@H](N2C=NC3=C2N=CN=C3N)[C@H](O)[C@@H]1OP(=O)([O-])[O-])[C@@H](O)C(=O)NCCC(=O)NCCS
EC numbers: 3.1.2; 3.1.2.2 (palmitoyl-CoA hydrolase); 3.1.2.23 (4-hydroxybenzoyl-CoA thioesterase)

The same reaction in each source database:
- BiGG 4HBZFm (4 hydroxybenzoate formation): 4-Hydroxybenzoate + Coenzyme A + H+ = 4 hydroxybenoyl CoA C28H36N7O18P3S + H2O H2O
- BiGG HMR_6786 (4-Hydroxybenzoyl Coenzyme A Hydrolase): 4-Hydroxybenzoate + Coenzyme A + H+ = H2O H2O + 4 hydroxybenoyl CoA C28H36N7O18P3S
- KEGG R01301 (4-hydroxybenzoyl-CoA hydrolase): 4-Hydroxybenzoyl-CoA + H2O <=> 4-Hydroxybenzoate + CoA
- MetaCyc 3.1.2.23-RXN: 4-hydroxybenzoyl-CoA + H2O => H+ + 4-hydroxybenzoate + coenzyme A
- Rhea 11948: 4-hydroxybenzoyl-CoA + H2O = 4-hydroxybenzoate + CoA + H(+)
- SABIO-RK 1516: H2O + 4-Hydroxybenzoyl-CoA = Coenzyme A + 4-Hydroxybenzoate
- ModelSEED rxn00965 (4-Hydroxybenzoyl-CoA hydrolase; 4-hydroxybenzoyl-CoA hydrolase; 4-hydroxybenzoyl-CoA thioesterase; R01301): H2O + 4-Hydroxybenzoyl-CoA = CoA + H+ + 4-Hydroxybenzoate
- VMH 4HBZFm: Water + 4-hydroxybenoyl-CoA => h + Coenzyme A + 4-hydroxybenzoate
- VMH HMR_6786: Water + 4-hydroxybenoyl-CoA => h + Coenzyme A + 4-hydroxybenzoate
